A compound

Properties:
Formula: KOH
Exact mass: 55.9664
Mol weight: 56.11

Name of this compound: Potassium hydroxide
KEGG compound C12568

Comment:
Same as: D01168

Cross-references:
CAS: 1310-58-3
PubChem: 582958
ChEBI: 32035
J-GLOBAL: J43.933I
